A logical model


Species
- CycD: levels 0-1. CycD is an input node marked with an auto-regulation.
- Rb: levels 0-2
- E2F: levels 0-1
- CycE: levels 0-1
- CycA: levels 0-1
- CycB: levels 0-1
- p27: levels 0-2
- Cdc20: levels 0-1
- Cdh1: levels 0-1
- UbcH10: levels 0-1
- Skp2: levels 0-1

Logical rules
- CycD: level 1 if CycD = 1; otherwise 0
   inputs: CycD (activates)
- Rb: level 1 if CycD = 0 and CycE = 1 and CycA = 1 and CycB = 1 and p27 >= 1 or CycD = 1 and CycE = 0 and CycA = 0 and CycB = 0 or CycD = 1 and CycE = 0 and CycA = 0 and CycB = 1 and p27 >= 1 or CycD = 1 and CycE = 0 and CycA = 1 and p27 >= 1 or CycD = 1 and CycE = 1 and p27 >= 1; level 2 if CycD = 0 and CycE = 0 and CycA = 0 and CycB = 0 or CycD = 0 and CycE = 0 and CycA = 0 and CycB = 1 and p27 >= 1 or CycD = 0 and CycE = 0 and CycA = 1 and p27 >= 1 or CycD = 0 and CycE = 1 and CycA = 0 and p27 >= 1 or CycD = 0 and CycE = 1 and CycA = 1 and CycB = 0 and p27 >= 1; otherwise 0
   inputs: CycD (inhibits), CycE (inhibits), CycA (inhibits), CycB (inhibits), p27 (activates)
- E2F: level 1 if Rb <= 1 and CycA = 0 and CycB = 0 or Rb <= 1 and CycA = 0 and CycB = 1 and Cdc20 = 0 or Rb <= 1 and CycA = 1 and CycB = 0 and p27 = 1 and Skp2 = 0 or Rb <= 1 and CycA = 1 and CycB = 0 and p27 = 2 or Rb <= 1 and CycA = 1 and CycB = 1 and p27 = 1 and Cdc20 = 0 and Skp2 = 0 or Rb <= 1 and CycA = 1 and CycB = 1 and p27 = 2 and Cdc20 = 0; otherwise 0
   inputs: Rb (inhibits), CycA (inhibits), CycB (inhibits), p27 (activates), Cdc20 (inhibits), Skp2 (inhibits)
- CycE: level 1 if Rb <= 1 and E2F = 1; otherwise 0
   inputs: Rb (inhibits), E2F (activates)
- CycA: level 1 if Rb = 0 and E2F = 0 and CycA = 1 and Cdc20 = 0 and Cdh1 = 0 or Rb = 0 and E2F = 0 and CycA = 1 and Cdc20 = 0 and Cdh1 = 1 and UbcH10 = 0 or Rb = 0 and E2F = 0 and CycA = 1 and Cdc20 = 1 and UbcH10 = 0 or Rb = 0 and E2F = 1 and Cdc20 = 0 and Cdh1 = 0 or Rb = 0 and E2F = 1 and Cdc20 = 0 and Cdh1 = 1 and UbcH10 = 0 or Rb = 0 and E2F = 1 and Cdc20 = 1 and UbcH10 = 0 or Rb >= 1 and CycA = 1 and Cdc20 = 0 and Cdh1 = 0 or Rb >= 1 and CycA = 1 and Cdc20 = 0 and Cdh1 = 1 and UbcH10 = 0 or Rb >= 1 and CycA = 1 and Cdc20 = 1 and UbcH10 = 0; otherwise 0
   inputs: Rb (inhibits), E2F (activates), CycA (activates), Cdc20 (inhibits), Cdh1 (inhibits), UbcH10 (inhibits)
- CycB: level 1 if Cdc20 = 0 and Cdh1 = 0 or Cdc20 = 1 and Cdh1 = 0 and UbcH10 = 0; otherwise 0
   inputs: Cdc20 (inhibits), Cdh1 (inhibits), UbcH10 (inhibits)
- p27: level 1 if CycD = 1 and CycE = 0 and CycA = 0 and CycB = 0 or CycD = 1 and CycE = 0 and CycA = 0 and CycB = 1 and Skp2 = 0 or CycD = 1 and CycE = 0 and CycA = 1 and CycB = 0 and p27 = 0 and Skp2 = 0 or CycD = 1 and CycE = 0 and CycA = 1 and CycB = 0 and p27 >= 1 or CycD = 1 and CycE = 0 and CycA = 1 and CycB = 1 and Skp2 = 0 or CycD = 1 and CycE = 1 and CycA = 0 and CycB = 0 and p27 <= 1 and Skp2 = 0 or CycD = 1 and CycE = 1 and CycA = 0 and CycB = 0 and p27 = 2 or CycD = 1 and CycE = 1 and CycA = 0 and CycB = 1 and Skp2 = 0 or CycD = 1 and CycE = 1 and CycA = 1 and Skp2 = 0; level 2 if CycD = 0 and CycE = 0 and CycA = 0 and CycB = 0 or CycD = 0 and CycE = 0 and CycA = 0 and CycB = 1 and Skp2 = 0 or CycD = 0 and CycE = 0 and CycA = 1 and CycB = 0 and p27 = 0 and Skp2 = 0 or CycD = 0 and CycE = 0 and CycA = 1 and CycB = 0 and p27 >= 1 or CycD = 0 and CycE = 0 and CycA = 1 and CycB = 1 and Skp2 = 0 or CycD = 0 and CycE = 1 and CycA = 0 and CycB = 0 and p27 <= 1 and Skp2 = 0 or CycD = 0 and CycE = 1 and CycA = 0 and CycB = 0 and p27 = 2 or CycD = 0 and CycE = 1 and CycA = 0 and CycB = 1 and Skp2 = 0 or CycD = 0 and CycE = 1 and CycA = 1 and Skp2 = 0; otherwise 0
   inputs: CycD (inhibits), CycE (inhibits), CycA (inhibits), CycB (inhibits), p27 (activates), Skp2 (inhibits)
- Cdc20: level 1 if CycB = 1; otherwise 0
   inputs: CycB (activates)
- Cdh1: level 1 if CycA = 0 and CycB = 0 or CycA = 0 and CycB = 1 and p27 >= 1 or CycA = 1 and p27 = 1 and Skp2 = 0 or CycA = 1 and p27 = 2; otherwise 0
   inputs: CycA (inhibits), CycB (inhibits), p27 (activates), Skp2 (inhibits)
- UbcH10: level 1 if CycA = 0 and CycB = 0 and Cdc20 = 0 and Cdh1 = 0 or CycA = 0 and CycB = 0 and Cdc20 = 1 and Cdh1 = 0 or CycA = 0 and CycB = 0 and Cdc20 = 1 and Cdh1 = 1 and UbcH10 = 1 or CycA = 0 and CycB = 1 and Cdh1 = 0 or CycA = 0 and CycB = 1 and Cdh1 = 1 and UbcH10 = 1 or CycA = 1 and Cdh1 = 0 or CycA = 1 and Cdh1 = 1 and UbcH10 = 1; otherwise 0
   inputs: CycA (activates), CycB (activates), Cdc20 (activates), Cdh1 (inhibits), UbcH10 (activates)
- Skp2: level 1 if Rb <= 1 or Rb = 2 and Cdh1 = 0; otherwise 0
   inputs: Rb (inhibits), Cdh1 (inhibits)

This is source.multivalued (SBML model, repository sybila/biodivine-boolean-models).